Organism: Methylobacterium sp. (strain 4-46)

Sub-pathway: glycine from L-serine
Step 1 of 1: Serine hydroxymethyltransferase, gene glyA (M446_3104), UniProt B0UML5, EC 2.1.2.1
  (6R)-5,10-methylene-5,6,7,8-tetrahydrofolate + glycine + H2O = (6S)-5,6,7,8-tetrahydrofolate + L-serine [RHEA:15481]
  Cofactors: pyridoxal 5'-phosphate
  Location: Cytoplasm
  Function: Catalyzes the reversible interconversion of serine and glycine with tetrahydrofolate (THF) serving as the one-carbon carrier. This reaction serves as the major source of one-carbon groups required for the biosynthesis of purines, thymidylate, methionine, and other important biomolecules. Also exhibits THF-independent aldolase activity toward beta-hydroxyamino acids, producing glycine and aldehydes, via a retro-aldol mechanism.
  Evidence for the pathway: by sequence model

Pathway: glycine biosynthesis (amino-acid biosynthesis) in Methylobacterium sp. (strain 4-46).
